MNXR168060: reaction in the MetaNetX namespace

Reaction: (3R)-hydroxybutanoyl-[ACP] (MNXM1091237) = (2E)-butenoyl-[ACP] (MNXM1091238) + H2O (WATER)
Not balanced or not checked.
Compounds:
- (3R)-hydroxybutanoyl-[ACP] (MNXM1091237; rheaG:9626)
- (2E)-butenoyl-[ACP] (MNXM1091238; rheaG:9627)
- H2O (WATER; mnx:WATER), H2O, charge 0, SMILES [H]O[H]

The same reaction in each source database:
- Rhea 41808: (3R)-hydroxybutanoyl-[ACP] = (2E)-butenoyl-[ACP] + H2O
